a ganglioside Ac-O-7-GD2(d18:1(4E)) = a ganglioside Ac-O-8-GD2(d18:1(4E))
Rhea reaction RHEA:79715

Left side:
- a ganglioside Ac-O-7-GD2(d18:1(4E)) [N-acetyl-β-D-galactosaminyl-(1→4)-[α-N-acetyl-7-O-acetylneuraminosyl-(2→8)-α-N-acetylneuraminosyl-(2→3)]-β-D-galactosyl-(1→4)-β-D-glucosyl-(1↔1)-ceramide(d18:1(4E))(2−)]: CHEBI:230524; formula C63H103N4O35R, charge -2; SMILES [2*]C(=O)N[C@@H](CO[C@@H]1O[C@H](CO)[C@@H](O[C@@H]2O[C@H](CO)[C@H](O[C@@H]3O[C@H](CO)[C@H](O)[C@H](O)[C@H]3NC(C)=O)[C@H](O[C@]3(C(=O)[O-])C[C@H](O)[C@@H](NC(C)=O)[C@H]([C@H](O)[C@@H](CO)O[C@]4(C(=O)[O-])C[C@H](O)[C@@H](NC(C)=O)[C@H]([C@H](OC(C)=O)[C@H](O)CO)O4)O3)[C@H]2O)[C@H](O)[C@H]1O)[C@H](O)/C=C/CCCCCCCCCCCCC
Right side:
- a ganglioside Ac-O-8-GD2(d18:1(4E)) [N-acetyl-β-D-galactosaminyl-(1→4)-[α-N-acetyl-8-O-acetylneuraminosyl-(2→8)-α-N-acetylneuraminosyl-(2→3)]-β-D-galactosyl-(1→4)-β-D-glucosyl-(1↔1)-ceramide(d18:1(4E))(2−)]: CHEBI:230525; formula C63H103N4O35R, charge -2; SMILES [2*]C(=O)N[C@@H](CO[C@@H]1O[C@H](CO)[C@@H](O[C@@H]2O[C@H](CO)[C@H](O[C@@H]3O[C@H](CO)[C@H](O)[C@H](O)[C@H]3NC(C)=O)[C@H](O[C@]3(C(=O)[O-])C[C@H](O)[C@@H](NC(C)=O)[C@H]([C@H](O)[C@@H](CO)O[C@]4(C(=O)[O-])C[C@H](O)[C@@H](NC(C)=O)[C@H]([C@H](O)[C@@H](CO)OC(C)=O)O4)O3)[C@H]2O)[C@H](O)[C@H]1O)[C@H](O)/C=C/CCCCCCCCCCCCC
Reaction SMILES (left to right): [2*]C(=O)N[C@@H](CO[C@@H]1O[C@H](CO)[C@@H](O[C@@H]2O[C@H](CO)[C@H](O[C@@H]3O[C@H](CO)[C@H](O)[C@H](O)[C@H]3NC(C)=O)[C@H](O[C@]3(C(=O)[O-])C[C@H](O)[C@@H](NC(C)=O)[C@]([H])([C@H](O)[C@@H](CO)O[C@]4(C(=O)[O-])C[C@H](O)[C@@H](NC(C)=O)[C@]([H])([C@H](OC(C)=O)[C@H](O)CO)O4)O3)[C@H]2O)[C@H](O)[C@H]1O)[C@H](O)/C=C/CCCCCCCCCCCCC>>[2*]C(=O)N[C@@H](CO[C@@H]1O[C@H](CO)[C@@H](O[C@@H]2O[C@H](CO)[C@H](O[C@@H]3O[C@H](CO)[C@H](O)[C@H](O)[C@H]3NC(C)=O)[C@H](O[C@]3(C(=O)[O-])C[C@H](O)[C@@H](NC(C)=O)[C@]([H])([C@H](O)[C@@H](CO)O[C@]4(C(=O)[O-])C[C@H](O)[C@@H](NC(C)=O)[C@]([H])([C@H](O)[C@@H](CO)OC(C)=O)O4)O3)[C@H]2O)[C@H](O)[C@H]1O)[C@H](O)/C=C/CCCCCCCCCCCCC
Status: preliminary, chemically balanced.
Comment: This reaction can occur spontaneously
Specific form of: a ganglioside Ac-O-7-GD2 = a ganglioside Ac-O-8-GD2 (RHEA:79643)
